EC 2.5.1.19: 3-phosphoshikimate 1-carboxyvinyltransferase (BRENDA) (part 6 of 9)
Reaction: phosphoenolpyruvate + 3-phosphoshikimate = phosphate + 5-O-(1-carboxyvinyl)-3-phosphoshikimate

Function:
- malfunction (transgene inheritance and quantification upon wild Brassica juncea x transgenic Brassica napus outcrossing from three backcross generations and their progenies are examined using real-time PCR. Under in vitro conditions, a stable inheritance and similar cp4 epsps copy number between different generations and their progenies are shown. A marginally higher copy number is observed when Brassica juncea is used as the paternal as compared to when it is used as maternal parent); Brassica napus [Song 2009]
- metabolism (key enzyme in the shikimic acid pathway for biosynthesis of aromatic amino acids, lignin, and defensive compounds); Arabidopsis thaliana [Yang 2017a]
- metabolism (the enzyme activates the expression of MYB021 and the phenylpropanoid pathway); Populus trichocarpa [Xie 2018]
- physiological function (enzyme is able to restore the growth of the Escherichia coli mutant ER2799, with the 5-enolpyruvylshikimate-3-phosphate synthase gene deleted from its genome, on an M9 minimal medium containing 60 mM glyphosate); Rahnella aquatilis [Peng 2012]
- physiological function (the enzyme in its regulatory form and hAT transposase form a transcriptional hierarchy regulating phenylpropanoid pathway and lignin biosynthesis in Populus); Populus trichocarpa [Xie 2018]

Expression:
- up-regulated (the enzyme expression is upregulated by methyl jasmonate, salicylic acid and abscisic acid treatment); Strobilanthes cusia [Yu 2019]

Localisation:
- chloroplast; Pisum sativum, Zea mays [Mousdale 1987]
- chloroplast (isoenzymes I and II); Zea mays [Forlani 1994]
- chloroplast (monofunctional enzyme form); Euglena gracilis [Reinbothe 1994]
- chloroplast (putative N-terminal transit peptide consisting of 70 amino acids which is present in other plant EPSP synthases and lacking in the bacterial enzyme); Dunaliella salina [Yi 2007]
- cytosol; Strobilanthes cusia [Yu 2019]
- cytosol (multifunctional enzyme form i.e. single domain of arom protein); Euglena gracilis [Reinbothe 1994]
- nucleus; Populus trichocarpa [Xie 2018]
- plastid; Strobilanthes cusia [Yu 2019]
- soluble; Salmonella enterica subsp. enterica serovar Typhimurium, Escherichia coli, Neurospora crassa, Klebsiella pneumoniae, Trichormus variabilis [Lewendon 1987, Lewendon 1983, Steinrücken 1984a, Powell 1992]

Source tissue:
- cell suspension culture; Nicotiana sylvestris [Rubin 1984]
- leaf; Spinacia oleracea, Strobilanthes cusia [Mousdale 1987, Yu 2019]
- leaf (constitutively expressed); Camptotheca acuminata [Gong 2006]
- root; Strobilanthes cusia [Yu 2019]
- root (constitutively expressed, low expression); Camptotheca acuminata [Gong 2006]
- seed; Amaranthus hybridus, Amaranthus palmeri, Amaranthus spinosus, Amaranthus tuberculatus, Amaranthus retroflexus, Amaranthus blitoides, Amaranthus viridis [Wright 2016]
- seedling (shoot tissue); Pisum sativum, Zea mays [Mousdale 1984, Mousdale 1987]
- stem; Populus trichocarpa [Xie 2018]
- stem (constitutively expressed); Camptotheca acuminata [Gong 2006]
- stem (highest expression); Strobilanthes cusia [Yu 2019]

Variants:
- construction of chimeric mutants by fusing the N-terminal part of the Escherichia coli enzyme with the C-terminal part of the enzyme from Salmonella typhimurium, i.e. mutant construct aroA-M1, the chimeric mutant shows a 6fold lower Km for phosphoenolpyruvate, a 5fold higher Ki for glyphosate, and a 9fold higher specific activity than the wild-type enzyme from Escherichia coli, construction of glyphosate-resistant transgenic Nicotiana tabacum plants expressing the chimeric mutant aroA-M1 using the Agrobacterium tumefaciens strain LBA 4404 infection system; Salmonella enterica subsp. enterica serovar Typhimurium [Wang 2003]
- construction of chimeric mutants by fusing the N-terminal part of the Escherichia coli enzyme with the C-terminal part of the enzyme from Salmonella typhimurium, the chimeric mutant shows a 6fold lower Km for phosphoenolpyruvate, a 5fold higher Ki for glyphosate, and a 9fold higher specific activity than the wild-type enzyme from Escherichia coli; Salmonella enterica subsp. enterica serovar Typhimurium, Escherichia coli [He 2003]
- construction of chimeric mutants by fusing the N-terminal part of the Escherichia coli enzyme with the C-terminal part of the enzyme from Salmonella typhimurium, the chimeric mutant shows a 6fold lower Km for phosphoenolpyruvate, a 5fold higher Ki for glyphosate, and a 9fold higher specific activity than the wild-type enzyme from Escherichia coli, construction of glyphosate-resistant transgenic Nicotiana tabacum plants expressing the chimeric mutant aroA-M1 using the Agrobacterium tumefaciens strain LBA 4404 infection system; Escherichia coli [Wang 2003]
- A100G (glyphosate-sensitive, compared to wild-type similar inhibition constants for (3R,4S,5R)-5-[(2R)-1,1-difluoro-3-hydroxy-3-oxo-2-phosphonooxy-propan-2-yl]oxy-4-hydroxy-3-phosphonooxy-cyclohexene-1-carboxylic acid, (3R,4S,5R)-4-hydroxy-5-[(2R)-1-hydroxy-1-oxo-2-phosphono-propan-2-yl]oxy-3-phosphonooxy-cyclohexene-1-carboxylic acid, and (3R,4S,5R)-4-hydroxy-5-[(2S)-1-hydroxy-1-oxo-2-phosphono-propan-2-yl]oxy-3-phosphonooxy-cyclohexene-1-carboxylic acid); Agrobacterium sp. [Funke 2007]
- A183T (38fold decrease in phosphoenolpyruvate-binding affinity, more solvent-exposed tryptophan residues and lower stability against guanidine hydrochloride compared to wild-type and mutant G96A, midpoint guanidine hydrochloride concentration of unfolding: 0.7 M, higher structural flexibility and decrease of secondary structure (28% alpha helix, 35% beta sheet) compared to wild-type (40% alpha helix, 31% beta sheet) and lowest resistance against proteolysis, residue A183 located on the exterior in the N-terminal domain); Escherichia coli [Haghani 2008]
- A187T (the mutation alters glyphosate resistance and slightly reduces enzyme activity); Malus domestica [Tian 2013]
- A242V (the mutation leads to sensitivity to 8.768% glyphosate); Pseudomonas nitroreducens [Tan 2020]
- A329T (the mutation leads to sensitivity to 8.768% glyphosate); Pseudomonas nitroreducens [Tan 2020]
- agriculture (genetically engineered rice endogenous enzyme gene overexpressing 5-enolpyruvoylshikimate-3-phosphate synthase can increase glyphosate herbicide-resistance of cultivated rice. This type of enzyme transgene can enhance the fecundity of rice crop-weed hybrid offspring in the absence of glyphosate, stimulating great concerns over undesired environmental impacts of transgene flow to populations of wild relatives); Oryza sativa [Yang 2017b]
- agriculture (glyphosate resistance is correlated with the degree of enzyme over-expression in plants); Arabidopsis thaliana [Yang 2017a]
- agriculture (the enzyme is efficiently utilized to develop transgenic glyphosate-tolerant crops); Janibacter sp. [Yi 2016]
- D242A (site-directed mutagenesis, the mutation is responsible for the high increase in activity); Escherichia coli [He 2003]
- D313A (0.42% of wild-type activity); Escherichia coli [Mizyed 2003]
- D313A (compared to wild-type mutations of D313 causes kcat to decrease up to 30000fold while the effects on Km (3-phosphoshikimate) or Km (phosphoenolpyruvate) are modest, never more than 40fold); Escherichia coli [Berti 2009]
- D313A (site-directed mutagenesis, comparison of the mutant active site and substrate binding structures to those of the wild-type enzyme); Escherichia coli [Eschenburg 2003]
- D313C (compared to wild-type mutations of D313 causes kcat to decrease. In the mutant D313C the kcat is smaller than in other mutants (1200fold). Cys is ionizable and can potentially act as an acid/base catalyst, or the thiolate form can stabilize cationic intermediates electrostatically. This accounts for the higher catalytic activity for D313C than for D313A: The effects on Km(3-phosphoshikimate) or Km (phosphoenolpyruvate) are modest); Escherichia coli [Berti 2009]
- D313L (compared to wild-type mutations of D313 causes kcat to decrease up to 30000fold while the effects on Km (3-phosphoshikimate) or Km (phosphoenolpyruvate) are modest, never more than 40fold); Escherichia coli [Berti 2009]
- D313N (5% of wild-type activity); Escherichia coli [Mizyed 2003]
- D313N (compared to wild-type mutations of D313 causes kcat to decrease up to 30000fold while the effects on Km (3-phosphoshikimate) or Km (phosphoenolpyruvate) are modest, never more than 40fold); Escherichia coli [Berti 2009]
- D348A (site-directed mutagenesis, the mutation is responsible for the high increase in activity); Escherichia coli [He 2003]
- D49A (41% of wild-type activity); Escherichia coli [Mizyed 2003]
- DELTAN1-22 (lacking N-terminal 22 residues including critical amino acid Lys20, fails to provide glyphosate tolerance compared to full-length enzyme when transformed in glyphosate-sensitive Escherichia coli DH5alpha and XL1 Blue); Bacteria [Vande Berg 2008]
- E145G/N163H/N267S/P318R/M377V/M425T/P438L (mutant is able to restore the growth of the Escherichia coli mutant ER2799, with the 5-enolpyruvylshikimate-3-phosphate synthase gene deleted from its genome, on an M9 minimal medium containing 300 mM glyphosate. The effectiveness of amino acid alterations N267S, P318R, and M245T on glyphosate tolerance is in the decreasing order P318R, M425T, N267S); Brucella anthropi [Tian 2011]
- E341A (0.3% of wild-type activity); Escherichia coli [Mizyed 2003]
- E341A (compared to wild-type mutations of D313 causes kcat to decrease up to 30000fold while the effects on Km (3-phosphoshikimate) or Km (phosphoenolpyruvate) are modest, never more than 40fold); Escherichia coli [Berti 2009]
- E341C (compared to wild-type mutations of D313 causes kcat to decrease up to 30000fold while the effects on Km (3-phosphoshikimate) or Km (phosphoenolpyruvate) are modest, never more than 40fold); Escherichia coli [Berti 2009]
- E341M (compared to wild-type mutations of D313 causes kcat to decrease up to 30000fold while the effects on Km (3-phosphoshikimate) or Km (phosphoenolpyruvate) are modest, never more than 40fold); Escherichia coli [Berti 2009]
- E341Q (10% of wild-type activity); Escherichia coli [Mizyed 2003]
- E341Q (compared to wild-type mutations of D313 causes kcat to decrease up to 30000fold while the effects on Km (3-phosphoshikimate) or Km (phosphoenolpyruvate) are modest, never more than 40fold); Escherichia coli [Berti 2009]
- food industry (the enzyme can be used for cultivation of glyphosate-tolerant plants); Thermotoga maritima [Wang 2019]
- G100A (the mutant has a 30fold increase in the IC50 value for glyphosate and slightly reduced specific activity compared to the wild type enzyme); Alcanivorax sp. [Zhang 2014]
- G292C (the mutation leads to sensitivity to 8.768% glyphosate); Pseudomonas nitroreducens [Tan 2020]
- G292S (the mutation does not affect sensitivity to glyphosate); Pseudomonas nitroreducens [Tan 2020]
- G96A (glyphosate-insensitive); Escherichia coli, Klebsiella pneumoniae [Eschenburg 2002]
- G96A (glyphosate-insensitive, 31fold decrease in phosphoenolpyruvate-binding affinity, little change with respect to structural flexibility and stability compared to wild-type, lower structural flexibility than wild-type and mutants A183T and G96A/A183T, midpoint guanidine hydrochloride concentration of unfolding: 1.1 M, residue Gly96 located at interphase between two domains); Escherichia coli [Haghani 2008]
- G96A (mutant with improved resistance towards glyphosate); Rahnella aquatilis [Peng 2012]
- G96A (the mutation confers resistance to glyphosate); Escherichia coli [Nasr Ramzi 2020]
- G96A/A183T (glyphosate-insensitive, 8fold decrease in phosphoenolpyruvate-binding affinity, more solvent-exposed tryptophan residues and lower stability against guanidine hydrochloride compared to wild-type and mutant G96A, midpoint guanidine hydrochloride concentration of unfolding: 0.65 M, higher structural flexibility and decrease of secondary structure (36% alpha helix, 38% beta sheet) compared to wild-type (40% alpha helix, 31% beta sheet)); Escherichia coli [Haghani 2008]
- G96A/A183T (mutant enzyme is resistant to glyphosate); Escherichia coli [Kahrizi 2007]
- G97A/T98I/P102S (the mutations significantly improve glyphosate resistance); Pantoea sp. [Liu 2018b]
- G99A (KM-value for 5-enolpyruvylshikimate 3-phosphate is 86% of the wild-type value, KM-value for phosphate is 1.3fold higher than wild-type value. Turnover-number for 5-enolpyruvylshikimate 3-phosphate is 6.2fold higher than wild-type value, turnover-number for phosphate is 5.4fold lower than wild-type value); Pseudomonas aeruginosa [Vaithanomsat 2007a]
- G99A (similar substrate affinities and decreased turnover compared to wild-type, fails to complement aroA auxotrophy in transformed Escherichia coli); Pseudomonas aeruginosa [Vaithanomsat 2007b]
- H385A (0.08% of wild-type activity); Escherichia coli [Mizyed 2003]
- H385A (compared to wild-type mutation of H385 causes a 78fold decrease in kcat. Mutation has a 37fold effect on Km (phosphoenolpyruvate), almost no effect on Km (3-phosphoshikimate)); Escherichia coli [Berti 2009]
- H385L (0.2% of wild-type activity, 2fold activation at 100 mM NH4Cl); Bacillus subtilis [Majumder 1995]
- H385N (6% of wild-type activity); Bacillus subtilis [Majumder 1995]
- K22A (0.7% of wild-type activity); Escherichia coli [Mizyed 2003]
- K22A (compared to wild-type, K22A mutation causes a more than760fold increase in Km (phosphoenolpyruvate) and a more than 100fold increase in Km(3-phosphoshikimate), indicating an important role in binding both substrates); Escherichia coli [Berti 2009]
- K22R (3% of wild-type activity); Escherichia coli [Mizyed 2003]
- K22R (compared to wild-type, K22R mutation has only a 10fold effect on kcat, presumably reflecting electrostatic stabilization of the anionic leaving groups in tetrahedral intermediate breakdown or possibly general acid catalysis by the guanidinium group. K22A mutation causes a 60fold increase in Km (phosphoenolpyruvate)); Escherichia coli [Berti 2009]
- K340A (2.4% of wild-type activity); Escherichia coli [Mizyed 2003]
- K411A (10.4% of wild-type activity); Escherichia coli [Mizyed 2003]
- L104P (KM-value for 5-enolpyruvylshikimate 3-phosphate is 1.14fold higher than the wild-type value, KM-value for phosphate is 4.4fold higher than wild-type value. Turnover-number for 5-enolpyruvylshikimate 3-phosphate is 2.7fold lower than wild-type value, turnover-number for phosphate is 1.9fold lower than wild-type value); Pseudomonas aeruginosa [Vaithanomsat 2007a]
- L104P (lower affinity to phosphate and decreased turnover compared to wild-type, fails to complement aroA auxotrophy in transformed Escherichia coli); Pseudomonas aeruginosa [Vaithanomsat 2007b]
- L105P (the mutant shows 20% catalytic activity compared to wild type enzyme); Alcanivorax sp. [Zhang 2014]
- L184F (the mutation leads to sensitivity to 8.768% glyphosate); Pseudomonas nitroreducens [Tan 2020]
- L35F (the mutation leads to sensitivity to 8.768% glyphosate); Pseudomonas nitroreducens [Tan 2020]
- M129W (no enzymatic activity); Pseudomonas stutzeri [Li 2009]
- M425T (mutation identified in a multiple mutant enzyme resistant to glyphosate); Brucella anthropi [Tian 2011]
- N130D (in a growth complementation assay no difference to wild-type); Pseudomonas stutzeri [Li 2009]
- N130G (in a growth complementation assay no difference to wild-type); Pseudomonas stutzeri [Li 2009]
- N130H (in a growth complementation assay no difference to wild-type); Pseudomonas stutzeri [Li 2009]
- N130L (in a growth complementation assay no difference to wild-type); Pseudomonas stutzeri [Li 2009]
- N130P (partial impaiment in growth complementation assay); Pseudomonas stutzeri [Li 2009]
- N130S (glyphosate resistance enhanced to 200 mM and glyphosate affinity reduced (2.5fold increase in IC50 and 2fold increase in Ki for glyphosate compared to wild-type) but similar catalytic activity as wild-type, generated by error-prone PCR); Pseudomonas stutzeri [Liang 2008]
- N130S (in a growth complementation assay no difference to wild-type, Km (phosphoenolpyruvate): 0.032 mM); Pseudomonas stutzeri [Li 2009]
- N130W (partial impaiment in growth complementation assay, mutant shows a significant decrease in resistance to glyphosate, Km (phosphoenolpyruvate): 0.025 mM); Pseudomonas stutzeri [Li 2009]
- N265S (the mutation leads to sensitivity to 8.768% glyphosate); Pseudomonas nitroreducens [Tan 2020]
- N267S (mutation identified in a multiple mutant enzyme resistant to glyphosate); Brucella anthropi [Tian 2011]
- N267S/P318R/M425T (mutant enzyme shows high tolerance against glyphosate); Brucella anthropi [Tian 2011]
- N94A (50% of wild-type activity); Escherichia coli [Mizyed 2003]
- P101A (slight decrease in catalytic efficiency, decreased inhibitory potency of glyphosate); Escherichia coli [Healy-Fried 2007]
- P101G (slight decrease in catalytic efficiency, decreased inhibitory potency of glyphosate); Escherichia coli [Healy-Fried 2007]
- P101L (lowest catalytic efficiency, decreased inhibitory potency of glyphosate due to long-range conformational changes); Escherichia coli [Healy-Fried 2007]
- P101S (slight decrease in catalytic efficiency, decreased inhibitory potency of glyphosate due to long-range conformational changes, flexibility of Ser101 side chain disables hydrophobic bonding with carbonyl oxygen of Thr97); Escherichia coli [Healy-Fried 2007]
- P101S (the substrate binding affinities, as reflected by the respective Km values, are only slightly decreased for the P101S mutant. Km (3-phosphoshikimate): 0.071 mM, Km (phosphoenolpyruvate): 0.071, kcat/Km (phosphoenolpyruvate): 230000/Msec, kcat/Km (3-phosphoshikimate): 240000/Msec. Mutant P101S is moderately inhibited by glyphosate); Escherichia coli [Funke 2009]
- P105S (69% of wild-type activity, 8fold activation at 100 mM NH4Cl); Bacillus subtilis [Majumder 1995]
- P106L (P106L mutant has a high glyphosate resistance while retaining relatively high catalytic efficiency at low phosphoenolpyruvate concentrations. 3-fold increase in glyphosate resistance of Escherichia coli expressing the P106L mutant. Affinity of the P106L mutant for glyphosate and phosphoenolpyruvate is decreased about 70-fold and 4.6-fold, respectively, compared to wild-type); Oryza sativa [Zhou 2006]
- P106S (glyphosate-insensitive); Eleusine indica [Baerson 2002]
- P106S (the mutant shows high in vitro resistance to glyphosate relative to the wild type enzyme); Eleusine indica [Yu 2015]
- P128R (no enzymatic activity); Pseudomonas stutzeri [Li 2009]
- P318R (mutation identified in a multiple mutant enzyme resistant to glyphosate); Brucella anthropi [Tian 2011]
- P381L (similiar glyphosate sensitivity like wild-type); Eleusine indica [Baerson 2002]
- P71L (the mutation leads to sensitivity to 8.768% glyphosate); Pseudomonas nitroreducens [Tan 2020]
- Q171A (1.7% of wild-type activity); Escherichia coli [Mizyed 2003]
- R100A (site-directed mutagenesis, the mutation is responsible for the high increase in activity); Escherichia coli [He 2003]
- R100M (0.2% of wild-type activity); Escherichia coli [Mizyed 2003]
- R124A (19.6% of wild-type activity); Escherichia coli [Mizyed 2003]
- R127E (no enzymatic activity); Pseudomonas stutzeri [Li 2009]
- R127K (no enzymatic activity); Pseudomonas stutzeri [Li 2009]
- R131E (no enzymatic activity); Pseudomonas stutzeri [Li 2009]
- R131K (no enzymatic activity); Pseudomonas stutzeri [Li 2009]
- R21C (the mutation leads to sensitivity to 8.768% glyphosate); Pseudomonas nitroreducens [Tan 2020]
- R24D (0.8% of wild-type activity, 2fold activation at 100 mM NH4Cl); Bacillus subtilis [Majumder 1995]
- R27A (binding of shikimate 3-phosphate is abolished); Escherichia coli [Stauffer 2001]
- R344K (31.7% of wild-type activity); Escherichia coli [Mizyed 2003]
- R344M (16.3% of wild-type activity); Escherichia coli [Mizyed 2003]
- R386M (15.8% of wild-type activity); Escherichia coli [Mizyed 2003]
- T101A (the mutation alters glyphosate resistance and strongly reduces enzyme activity); Malus domestica [Tian 2013]
- T101A/A187T (the mutation alters glyphosate resistance and reduces enzyme activity); Malus domestica [Tian 2013]
- T102I/P106S (the mutant shows very high-level (2647fold) in vitro resistance to glyphosate relative to the wild type enzyme); Eleusine indica [Yu 2015]
- T103I/P107S (double mutant (47 kDa) which is widely used by genetic engineering to confer glyphosate tolerant properties, to various crops such as corn, cotton, canola, and soybean is assessed in terms of safety aspects: The expressed protein is innocuous. The double mutant enzyme does not possess any of the properties associated with known toxins or allergens, a rapid degradation in simulated gastric and intestinal fluids, and no adverse effects in mice after intravenousor oral administration is shown); Zea mays [Herouet-Guicheney 2009]
- T258A (the mutation leads to sensitivity to 8.768% glyphosate); Pseudomonas nitroreducens [Tan 2020]
- T355S (mutation results in a catalytically more efficient glyphosate-resistant enzyme); Halothermothrix orenii [Tian 2012a]
- T38K/R40V/R222Q/S224V/I225V/Q226K (mutant with the c-strand of subdomain 3 and the f-strand of subdomain 5 substituted by the corresponding region of the Escherichia coli enzyme. The mutant enzyme exhibits greater sensitivity to glyphosate than the wild type with little change of affinity for substrates shikimate-3-phosphate and phosphoenolpyruvate); Rahnella aquatilis [Peng 2012]
- T42M (site-directed mutagenesis, the mutation is responsible for the glyphosate resistance and the low Km for phosphoenolpyruvate); Salmonella enterica subsp. enterica serovar Typhimurium, Escherichia coli [He 2003]
- T971I (the single site T97I mutation renders the enzyme sensitive to glyphosate and causes a substantial decrease in the affinity for phosphoenolpyruvate. Km (3-phosphoshikimate): 0.077 mM, Km (phosphoenolpyruvate): 0.38, kcat/Km (phosphoenolpyruvate): 23000/Msec, kcat/Km (3-phosphoshikimate): 1200000/Msec); Escherichia coli [Funke 2009]
- T97I/P101S (mutant is essentially insensitive to glyphosate (Ki 2.4 mM) but maintains high affinity for the substrate phosphoenolpyruvate (Km: 0.1 mM) and 3-phosphoshikimate (Km: 0.077 mM). kcat/Km (phosphoenolpyruvate): 57000/Msec, kcat/Km (3-phosphoshikimate): 740000/Msec. The crystal structure at 1.7 A resolution reveals that the dual mutation causes a shift of residue Gly96 toward the glyphosate binding site, impairing efficient binding of glyphosate, while the side chain of Ile97 points away from the substrate binding site, facilitating phosphoenolpyruvate utilization); Escherichia coli [Funke 2009]
- Y200F (1% of wild-type activity); Escherichia coli [Mizyed 2003]

References:
[Lewendon 1987] Lewendon, A.; Coggins, J.R. 3-Phosphoshikimate 1-carboxyvinyltransferase from Escherichia coli (1987), Methods Enzymol., 142, 342-348.
[Lewendon 1983] Lewendon, A.; Coggins, J.R. Purification of 5-enolpyruvylshikimate 3-phosphate synthase from Escherichia coli (1983), Biochem. J., 213, 187-191.
[Steinrücken 1984a] Steinrücken, H.C.; Amrhein, N. 5-Enolpyruvylshikimate-3-phosphate synthase of Klebsiella pneumoniae. 1. Purification and properties (1984), Eur. J. Biochem., 143, 341-349.
[Powell 1992] Powell, H.A.; Kerby, N.W.; Rowell, P.; Mousdale, D.M.; Coggins, J.R. Purification and properties of a glyphosphat-tolerant 5-enolpyruvylshikimate 3-phosphate synthase from the cyanobacterium Anabaena variabilis (1992), Planta, 188, 484-490.
[Mousdale 1984] Mousdale, D.M.; Coggins, J.R. Purification and properties of 5-enolpyruvylshikimate 3-phosphate synthase from sedlings of Pisum sativum L. (1984), Planta, 160, 78-83.
[Mousdale 1987] Mousdale, D.M.; Coggins, J.R. 3-phosphoshikimate 1-carboxyvinyltransferase from Pisum sativum (1987), Methods Enzymol., 142, 348-354.
[Rubin 1984] Rubin, J.L.; Gaines, C.G.; Jensen, R.A. Glyphosphate inhibition of 5-enolpyruvylshikimate 3-phosphate synthase from suspension-cultured cells of Nicotiana silvestris (1984), Plant Physiol., 75, 839-845.
[Reinbothe 1994] Reinbothe, C.; Ortel, B.; Parthier, B.; Reinbothe, S. Cytosolic and plastid forms of 5-enolpyruvylshikimate-3-phosphate synthase in Euglena gracilis are differentially expressed during light-induced chloroplast development (1994), Mol. Gen. Genet., 245, 616-622.
[Forlani 1994] Forlani, G.; Parisi, B.; Nielsen, E. 5-enol-Pyruvyl-shikimate-3-phosphate synthase from Zea Mays cultured cells. Purification and properties (1994), Plant Physiol., 105, 1107-1114.
[Majumder 1995] Majumder, K.; Selvapandiyan, A.; Fattah, F.A.; Arora, N.; Ahmad, S.; Bhatnagar, R.K. 5-Enolpyruvylshikimate-3-phosphate synthase of Bacillus subtilis is an allosteric enzyme. Analysis of Arg24 -> Asp, Pro105 -> Ser and His385 -> Lys mutations suggests a hidden phosphoenolpyruvate-binding site (1995), Eur. J. Biochem., 229, 99-106.
[Stauffer 2001] Stauffer, M.E.; Young, J.K.; Evans, J.N.S. Shikimate-3-phosphate binds to the isolated N-terminal domain of 5-enolpyruvylshikimate-3-phosphate synthase (2001), Biochemistry, 40, 3951-3957.
[Eschenburg 2002] Eschenburg, S.; Healy, M.L.; Priestman, M.A.; Lushington, G.H.; Schonbrunn, E. How the mutation glycine96 to alanine confers glyphosate insensitivity to 5-enolpyruvyl shikimate-3-phosphate synthase from Escherichia coli (2002), Planta, 216, 129-135.
[Baerson 2002] Baerson, S.R.; Rodriguez, D.J.; Tran, M.; Feng, Y.; Biest, N.A.; Dill, G.M. Glyphosate-resistant goosegrass. Identification of a mutation in the target enzyme 5-enolpyruvylshikimate-3-phosphate synthase (2002), Plant Physiol., 129, 1265-1275.
[Mizyed 2003] Mizyed, S.; Wright, J.E.; Byczynski, B.; Berti, P.J. Identification of the catalytic residues of AroA (Enolpyruvylshikimate 3-phosphate synthase) using partitioning analysis (2003), Biochemistry, 42, 6986-6995.
[He 2003] He, M.; Nie, Y.F.; Xu, P. A T42M substitution in bacterial 5-enolpyruvylshikimate-3-phosphate synthase (EPSPS) generates enzymes with increased resistance to glyphosate (2003), Biosci. Biotechnol. Biochem., 67, 1405-1409.
[Eschenburg 2003] Eschenburg, S.; Kabsch, W.; Healy, M.L.; Schonbrunn, E. A new view of the mechanisms of UDP-N-acetylglucosamine enolpyruvyl transferase (MurA) and 5-enolpyruvylshikimate-3-phosphate synthase (AroA) derived from X-ray structures of their tetrahedral reaction intermediate states (2003), J. Biol. Chem., 278, 49215-49222.
[Wang 2003] Wang, H.Y.; Li, Y.F.; Xie, L.X.; Xu, P. Expression of a bacterial aroA mutant, aroA-M1, encoding 5-enolpyruvylshikimate-3-phosphate synthase for the production of glyphosate-resistant tobacco plants (2003), J. Plant Res., 116, 455-460.
[Gong 2006] Gong, Y.; Liao, Z.; Chen, M.; Guo, B.; Jin, H.; Sun, X.; Tang, K. Characterization of 5-enolpyruvylshikimate 3-phosphate synthase gene from Camptotheca acuminata (2006), Biol. Plant., 50, 542-550.
[Yi 2007] Yi, Y.; Qiao, D.; Bai, L.; Xu, H.; Li, Y.; Wang, X.; Cao, Y. Cloning, expression, and functional characterization of the Dunaliella salina 5-enolpyruvylshikimate-3-phosphate synthase gene in Escherichia coli (2007), J. Microbiol., 45, 153-157.
[Kahrizi 2007] Kahrizi, D.; Salmanian, A.H.; Afshari, A.; Moieni, A.; Mousavi, A. Simultaneous substitution of Gly96 to Ala and Ala183 to Thr in 5-enolpyruvylshikimate-3-phosphate synthase gene of E. coli (k12) and transformation of rapeseed (Brassica napus L.) in order to make tolerance to glyphosate (2007), Plant Cell Rep., 26, 95-104.
[Zhou 2006] Zhou, M.; Xu, H.; Wei, X.; Ye, Z.; Wei, L.; Gong, W.; Wang, Y.; Zhu, Z. Identification of a glyphosate-resistant mutant of rice 5-enolpyruvylshikimate 3-phosphate synthase using a directed evolution strategy (2006), Plant Physiol., 140, 184-195.
[Vaithanomsat 2007a] Vaithanomsat, P.; Brown, K.A. Isolation and mutation of recombinant EPSP synthase from pathogenic bacteria Pseudomonas aeruginosa (2007), Proc. Biochem., 42, 592-598.
[Funke 2007] Funke, T.; Healy-Fried, M.L.; Han, H.; Alberg, D.G.; Bartlett, P.A.; Schoenbrunn, E. Differential inhibition of class I and class II 5-enolpyruvylshikimate 3-phosphate synthases by tetrahedral reaction intermediate analogues (2007), Biochemistry, 46, 13344-13351.
[Haghani 2008] Haghani, K.; Salmanian, A.H.; Ranjbar, B.; Zakikhan-Alang, K.; Khajeh, K. Comparative studies of wild type Escherichia coli 5-enolpyruvylshikimate 3-phosphate synthase with three glyphosate-insensitive mutated forms: activity, stability and structural characterization (2008), Biochim. Biophys. Acta, 1784, 1167-1175.
[Liang 2008] Liang, A.; Sha, J.; Lu, W.; Chen, M.; Li, L.; Jin, D.; Yan, Y.; Wang, J.; Ping, S.; Zhang, W.; Wang, Y.; Lin, M. A single residue mutation of 5-enoylpyruvylshikimate 3-phosphate synthase in Pseudomonas stutzeri enhances resistance to the herbicide glyphosate (2008), Biotechnol. Lett., 30, 1397-1401.
[Healy-Fried 2007] Healy-Fried, M.L.; Funke, T.; Priestman, M.A.; Han, H.; Schoenbrunn, E. Structural basis of glyphosate tolerance resulting from mutations of Pro101 in Escherichia coli 5-enolpyruvylshikimate 3-phosphate synthase (2007), J. Biol. Chem., 282, 32949-32955.
[Vande Berg 2008] Vande Berg, B.J.; Hammer, P.E.; Chun, B.L.; Schouten, L.C.; Carr, B.; Guo, R.; Peters, C.; Hinson, T.K.; Beilinson, V.; Shekita, A.; Deter, R.; Chen, Z.; Samoylov, V.; Bryant, C.T.; Stauffer, M.E.; Eberle, T.; Moellenbeck, D.J.; Carozzi, N.B.; Koziel, M.G.; Duck, N.B. Characterization and plant expression of a glyphosate-tolerant enolpyruvylshikimate phosphate synthase (2008), Pest Manag. Sci., 64, 340-345.
[Vaithanomsat 2007b] Vaithanomsat, P.; Brown, K.A. Isolation and mutation of recombinant EPSP synthase from pathogenic bacteria Pseudomonas aeruginosa (2007), Process Biochem., 42, 592-598.
[Berti 2009] Berti, P.J.; Chindemi, P. Catalytic residues and an electrostatic sandwich that promote enolpyruvyl shikimate 3-phosphate synthase (AroA) catalysis (2009), Biochemistry, 48, 3699-3707.
[Song 2009] Song, X.; Munns, K.; Qiang, S.; Blackshaw, R.; Sharma, R. Detection and quantification of 5 enolpyruvylshikimate-3-phosphate synthase (cp4 epsps) upon Brassica napus x Brassica juncea outcrossing using real-time PCR (2009), Eur. Food Res. Technol., 228, 939-944.
[Funke 2009] Funke, T.; Yang, Y.; Han, H.; Healy-Fried, M.; Olesen, S.; Becker, A.; Schoenbrunn, E. Structural basis of glyphosate resistance resulting from the double mutation Thr97 Ile and Pro101 Ser in 5-enolpyruvylshikimate-3-phosphate synthase from Escherichia coli (2009), J. Biol. Chem., 284, 9854-9860.
[Li 2009] Li, L.; Lu, W.; Han, Y.; Ping, S.; Zhang, W.; Chen, M.; Zhao, Z.; Yan, Y.; Jiang, Y.; Lin, M. A novel RPMXR motif among class II 5-enolpyruvylshikimate-3-phosphate synthases is required for enzymatic activity and glyphosate resistance (2009), J. Biotechnol., 144, 330-336.
[Herouet-Guicheney 2009] Herouet-Guicheney, C.; Rouquie, D.; Freyssinet, M.; Currier, T.; Martone, A.; Zhou, J.; Bates, E.E.; Ferullo, J.M.; Hendrickx, K.; Rouan, D. Safety evaluation of the double mutant 5-enol pyruvylshikimate-3-phosphate synthase (2mEPSPS) from maize that confers tolerance to glyphosate herbicide in transgenic plants (2009), Regul. Toxicol. Pharmacol., 54, 143-153.
[Tian 2011] Tian, Y.S.; Xu, J.; Xiong, A.S.; Zhao, W.; Fu, X.Y.; Peng, R.H.; Yao, Q.H. Improvement of glyphosate resistance through concurrent mutations in three amino acids of the Ochrobactrum 5-enopyruvylshikimate-3-phosphate synthase (2011), Appl. Environ. Microbiol., 77, 8409-8414.
[Tian 2012a] Tian, Y.S.; Xu, J.; Xiong, A.S.; Zhao, W.; Gao, F.; Fu, X.Y.; Peng, R.H.; Yao, Q.H. Functional characterization of Class II 5-enopyruvylshikimate-3-phosphate synthase from Halothermothrix orenii H168 in Escherichia coli and transgenic Arabidopsis (2012), Appl. Microbiol. Biotechnol., 93, 241-250.
[Peng 2012] Peng, R.H.; Tian, Y.S.; Xiong, A.S.; Zhao, W.; Fu, X.Y.; Han, H.J.; Chen, C.; Jin, X.F.; Yao, Q.H. A novel 5-enolpyruvylshikimate-3-phosphate synthase from Rahnella aquatilis with significantly reduced glyphosate sensitivity (2012), PLoS ONE, 7, e39579.
[Zhang 2014] Zhang, Y.; Yi, L.; Lin, Y.; Zhang, L.; Shao, Z.; Liu, Z. Characterization and site-directed mutagenesis of a novel class II 5-enopyruvylshikimate-3-phosphate (EPSP) synthase from the deep-sea bacterium Alcanivorax sp. L27 (2014), Enzyme Microb. Technol., 63, 64-70.
[Wright 2016] Wright, A.A.; Molin, W.T.; Nandula, V.K. Distinguishing between weedy Amaranthus species based on intron one sequences from the 5-enolpyruvylshikimate-3-phosphate synthase (EPSPS) gene (2016), Pest Manag. Sci., 72, 2347-2354.
[Tian 2013] Tian, Y.S.; Xu, J.; Peng, R.H.; Xiong, A.S.; Xu, H.; Zhao, W.; Fu, X.Y.; Han, H.J.; Yao, Q.H. Mutation by DNA shuffling of 5-enolpyruvylshikimate-3-phosphate synthase from Malus domestica for improved glyphosate resistance (2013), Plant Biotechnol. J., 11, 829-838.
[Yu 2015] Yu, Q.; Jalaludin, A.; Han, H.; Chen, M.; Sammons, R.D.; Powles, S.B. Evolution of a double amino acid substitution in the 5-enolpyruvylshikimate-3-phosphate synthase in Eleusine indica conferring high-level glyphosate resistance (2015), Plant Physiol., 167, 1440-1447.
[Yi 2016] Yi, S.Y.; Cui, Y.; Zhao, Y.; Liu, Z.D.; Lin, Y.J.; Zhou, F. A novel naturally occurring class I 5-enolpyruvylshikimate-3-phosphate synthase from Janibacter sp. confers high glyphosate tolerance to rice (2016), Sci. Rep., 6, 19104.
[Tan 2020] Tan, X.L.; Othman, R.Y.; Teo, C.H. Isolation and functional characterization of 5-enolpyruvylshikimate 3-phosphate synthase gene from glyphosate-tolerant Pseudomonas nitroreducens strains FY43 and FY47 (2020), 3 Biotech, 10, 183 .
[Yu 2019] Yu, J.; Zhang, Y.; Ning, S.; Ye, Q.; Tan, H.; Chen, R.; Bu, Q.; Zhang, R.; Gong, P.; Ma, X.; Zhang, L.; Wei, D. Molecular cloning and metabolomic characterization of the 5-enolpyruvylshikimate-3-phosphate synthase gene from Baphicacanthus cusia (2019), BMC Plant Biol., 19, 485 .
[Wang 2019] Wang, L.; Peng, R.; Tian, Y.; Gao, J.; Wang, B.; Yao, Q. A thermostable 5-enolpyruvylshikimate-3-phosphate synthase from Thermotoga maritima enhances glyphosate tolerance in Escherichia coli and transgenic Arabidopsis (2019), Extremophiles, 23, 659-667 .
[Liu 2018b] Liu, F.; Cao, Y.P. Improvement of glyphosate resistance through concurrent mutations in three amino acids of the Pantoea sp. 5-enolpyruvylshikimate-3-phosphate synthase (2018), J. Microbiol. Biotechnol., 28, 1384-1390 .
[Xie 2018] Xie, M.; Muchero, W.; Bryan, A.C.; Yee, K.; Guo, H.B.; Zhang, J.; Tschaplinski, T.J.; Singan, V.R.; Lindquist, E.; Payyavula, R.S.; Barros-Rios, J.; Dixon, R.; Engle, N.; Sykes, R.W.; Davis, M.; Jawdy, S.S.; Gunter, L.E.; Thompson, O.; DiFazio, S.P.; Evans, L.M.; Winkeler, K.; Collins, C.; Schmutz, J.; Guo, H. A 5-enolpyruvylshikimate 3-phosphate synthase functions as a transcriptional repressor in Populus (2018), Plant Cell, 30, 1645-1660 .
[Nasr Ramzi 2020] Nasr Ramzi, S.; Sohani, M.; Shirzadian-Khorramabad, R.; Asghari, J.; Amininasab, M. Enhancement of glyphosate tolerance in rice (Oryza sativa L.) through mutation induction in EPSPS (5-enolpyruvylshikimate-3-phosphate synthase) (2020), Plant Gene, 22, 100225 .
[Yang 2017a] Yang, X.; Beres, Z.T.; Jin, L.; Parrish, J.T.; Zhao, W.; Mackey, D.; Snow, A.A. Effects of over-expressing a native gene encoding 5-enolpyruvylshikimate-3-phosphate synthase (EPSPS) on glyphosate resistance in Arabidopsis thaliana (2017), PLoS ONE, 12, e0175820 .
[Yang 2017b] Yang, X.; Li, L.; Jiang, X.; Wang, W.; Cai, X.; Su, J.; Wang, F.; Lu, B.R. Genetically engineered rice endogenous 5-enolpyruvoylshikimate-3-phosphate synthase (epsps) transgene alters phenology and fitness of crop-wild hybrid offspring (2017), Sci. Rep., 7, 6834 .